17,20-hexacosadienal (cpd25300) in ModelSEED biochemistry

formula C26H48O, charge 0, mass 376.0; SMILES CCCCC/C=C/C/C=C/CCCCCCCCCCCCCCCC=O; InChIKey STSXTQXWFWDBEQ-AVQMFFATSA-N

MetaCyc CPD-8466

Formed in:
- NADP + 1-Hexacosanol <=> NADPH + 5 H+ + 17,20-hexacosadienal (rxn36123, EC 1.1.1.71)
- NAD + 1-Hexacosanol <=> NADH + 5 H+ + 17,20-hexacosadienal (rxn36124, EC 1.1.1.71)
Consumed in:
- H2O + NADP + 2 H+ + 17,20-hexacosadienal => NADPH + hexacosanoate (rxn36520, EC 1.2.1.5)
- H2O + NAD + 2 H+ + 17,20-hexacosadienal => NADH + hexacosanoate (rxn36521, EC 1.2.1.5)